CTP biosynthesis via salvage pathway in Streptococcus mutans serotype c (strain ATCC 700610 / UA159)

Class: Pyrimidine metabolism

Sub-pathway: CTP from cytidine
Step 1 of 3: Uridine kinase, gene udk (SMU_1386), UniProt Q8DTG1, EC 2.7.1.48
  uridine + ATP = UMP + ADP + H(+) [RHEA:16825]
  cytidine + ATP = CMP + ADP + H(+) [RHEA:24674]
  Location: Cytoplasm
  Evidence for the pathway: by sequence model
